ICAM4: innate immunity interactions
Curated in InnateDB. Organism: Homo sapiens.

- Complex of 3 interactors (physical association). enzyme linked immunosorbent assay, PMID 16985175
- Complex of 3 interactors (physical association; ITGAM dna). enzyme linked immunosorbent assay, PMID 16985175